Pathway: selenocysteinyl-tRNA(Sec) biosynthesis
Organism: Danio rerio (Zebrafish) (Brachydanio rerio)

Class: Aminoacyl-tRNA biosynthesis

Sub-pathway: selenocysteinyl-tRNA(Sec) from L-seryl-tRNA(Sec) (archaeal/eukaryal route)
Step 2 of 2: O-phosphoseryl-tRNA(Sec) selenium transferase, gene sepsecs, UniProt Q803A7, EC 2.9.1.2
  O-phospho-L-seryl-tRNA(Sec) + selenophosphate + H2O = L-selenocysteinyl-tRNA(Sec) + 2 phosphate [RHEA:25041]
  Cofactors: pyridoxal 5'-phosphate
  Location: Cytoplasm
  Function: Converts O-phosphoseryl-tRNA(Sec) to selenocysteinyl-tRNA(Sec) required for selenoprotein biosynthesis.
  Evidence for the pathway: by similarity
